MSX1 (Homo sapiens): relations recorded in Comparative Toxicogenomics Database
This database curates links between chemicals and genes. Its gene-to-gene pairs are inferred by rule, often only because both genes are linked to the same chemical, so the cited papers may not show a direct effect.

MSX1 has its expression controlled by NOG [PMID 27188386].
MSX1 is affected by 17beta-estradiol [PMID 31614463]; 5-aza-2'-deoxycytidine [PMID 16367923]; Arsenic [PMID 21291286]; Licochalcone B [PMID 33647349]; N(alpha)-methyl-L-tryptophan [PMID 31054353]; SC560 [PMID 14633654]; Silver [PMID 26551752, 27131904]; Zinc deficiency [PMID 18593933]; aflatoxin B1 [PMID 20106945]; all-trans-retinoic acid [PMID 16604517, 17138961, 21934132]; aristolochic acid A [PMID 33212167]; arsenite(3-) [PMID 23974009]; belinostat [PMID 26272509, 27188386]; benzo[a]pyrene [PMID 27901495, 30659931]; bis(2-ethylhexyl) phthalate [PMID 28412506, 31163220]; bisphenol A [PMID 31601247]; cannabidiol [PMID 27918106]; carbamazepine [PMID 25979313]; copper(II) sulfate [PMID 19549813]; cyclosporin A [PMID 20106945]; cytarabine [PMID 21198554]; dorsomorphin [PMID 27188386]; doxorubicin [PMID 29803840]; entinostat [PMID 26272509]; formaldehyde [PMID 20655997].
MSX1 is affected by mercury dibromide [PMID 26272509, 27188386]; methylarsonous acid [PMID 23487506]; p-chloromercuribenzoic acid [PMID 26272509, 27188386]; panobinostat [PMID 26272509, 27188386]; paracetamol [PMID 21420995, 29067470]; phenobarbital [PMID 19159669]; phenylmercury acetate [PMID 26272509, 27188386]; quercetin [PMID 21632981]; sodium arsenite [PMID 19615344, 26024302, 34032870]; sulindac sulfide [PMID 12734198]; temozolomide [PMID 31758290]; trichostatin A [PMID 24935251, 26272509, 27188386]; troglitazone [PMID 19140230]; urethane [PMID 28818685]; valproic acid [PMID 19136453, 22045034, 23179753, 24383497, 24935251, 25979313 and 6 more]; vorinostat [PMID 26272509, 27188386].